Curated chemical-gene interactions, Comparative Toxicogenomics Database
Organism: Uraba lugens

Effects on cell and tissue processes:
- [the compound results in increased sensory perception of chemical stimulus] which results in increased positive regulation of neuronal action potential, in Sensilla, Olfactory Receptor Neurons (PMID 25937382)
- the compound results in increased sensory perception of chemical stimulus, in Sensilla, Olfactory Receptor Neurons (PMID 25937382)

Compound: diethyl malonate (MeSH C498810)
